4-Hydroxy-2,2',3,4',5,5',6-heptachlorobiphenyl
KEGG compound C14382
Also called: 2,2',3,4',5,5',6-Heptachloro-4-biphenylol; 4-Hydroxy-PCB 187

[Properties]
  Formula: C12H3Cl7O
  Exact mass: 407.8004
  Mol weight: 411.31

[Cross-references]
  CAS: 158076-68-7
  PubChem: 17395382
  ChEBI: 34415
  NIKKAJI: J1.622.001I
